Tnpo3: innate immunity interactions
Curated in InnateDB. Organism: Mus musculus.

- Eed interacts with Tnpo3 (physical association). coimmunoprecipitation, stem cell, embryo, PMID 24457600; affinity chromatography technology, PMID 24457600